Curated chemical-gene interactions, Comparative Toxicogenomics Database
Organism: Mus musculus

Interactions in context:
- the compound inhibits the reaction [Lipopolysaccharides results in increased secretion of MPO protein] (PMID 11907180)
- the compound inhibits the reaction [Lipopolysaccharides results in increased secretion of TNF protein] (PMID 11907180)

Effects on cell and tissue processes:
- the compound inhibits the reaction [Lipopolysaccharides results in increased positive regulation of lymphocyte migration], in Lung, Neutrophils (PMID 11907180)
- the compound inhibits the reaction [Lipopolysaccharides results in increased positive regulation of neutrophil activation], in Lung, Neutrophils (PMID 11907180)
- the compound inhibits the reaction [Lipopolysaccharides results in increased positive regulation of neutrophil extravasation], in Lung, Neutrophils (PMID 11907180)

Compound: NVP ABE171 (MeSH C451724)
